Participants:
- 7,8-dihydromonapterin 3'-triphosphate [7,8-dihydromonapterin 3-triphosphate(4−)]: CHEBI:61186; formula C9H12N5O13P3, charge -4; SMILES Nc1nc2c(c(=O)[nH]1)N=C([C@H](O)[C@@H](O)COP(=O)([O-])OP(=O)([O-])OP(=O)([O-])[O-])CN2
- 3 x H2O [water]: CHEBI:15377; formula H2O, charge 0; SMILES O
- 7,8-dihydromonapterin: CHEBI:71175; formula C9H13N5O4, charge 0; SMILES Nc1nc2c(c(=O)[nH]1)N=C([C@H](O)[C@@H](O)CO)CN2
- 3 x phosphate [hydrogenphosphate]: CHEBI:43474; formula HO4P, charge -2; SMILES O=P([O-])([O-])O
- 2 x H(+) [hydron]: CHEBI:15378; formula H, charge 1; SMILES [H+]
Reaction SMILES (left to right): NC1=NC2=C(/N=C(/[C@H](O)[C@@H](O)COP(=O)([O-])OP(=O)([O-])OP(=O)([O-])[O-])CN2)C(=O)N1.[H]O[H].[H]O[H].[H]O[H]>>NC1=NC2=C(/N=C(/[C@H](O)[C@@H](O)CO)CN2)C(=O)N1.O=P([O-])([O-])O.O=P([O-])([O-])O.O=P([O-])([O-])O.[H+].[H+]
Status: approved, chemically balanced.

Literature: PMID:19897652

These participants make up RHEA:34843: 7,8-dihydromonapterin 3'-triphosphate + 3 H2O = 7,8-dihydromonapterin + 3 phosphate + 2 H(+)
Cross-references: EcoCyc RXN0-6368; MetaCyc RXN0-6368
